A KEGG ortholog group

[Pathways]
* Insulin signaling pathway (map04910)
* Thyroid hormone signaling pathway (map04919)
* Insulin resistance (map04931)
* Diabetic cardiomyopathy (map05415)

[Diseases]
* Type 2 diabetes mellitus (H00409)

[Functional classification]
* KEGG Orthology (KO) > Brite Hierarchies > Protein families: genetic information processing > Membrane trafficking
* Membrane trafficking > Exocytosis > Small GTPases and associated proteins > Rab associated proteins
* Membrane trafficking > Protein recycling > Rab GTPases and associated proteins > Other Rab GTPase associated proteins
* Membrane trafficking > Endoplasmic reticulum (ER) - Golgi transport > Forward pathways > Rab associated proteins

Name of this ortholog: TBC1 domain family member 4
KEGG ortholog K17902
Symbol: TBC1D4, AS160

[Genes in model organisms]
* Homo sapiens (human): TBC1D4
* Mus musculus (house mouse): Tbc1d4
* Drosophila melanogaster (fruit fly): plx
* Rattus norvegicus (rat): Tbc1d4
* Danio rerio (zebrafish): tbc1d4

[Cross-references]
* GO: 0005096 0017137
* TC: 8.A.87.1.1

[References]
* Baus D et al. Identification of a novel AS160 splice variant that regulates GLUT4 translocation and glucose-uptake in rat muscle cells. Cell Signal 20:2237-46 (2008) doi:10.1016/j.cellsig.2008.08.010
* Treebak JT et al. Potential role of TBC1D4 in enhanced post-exercise insulin action in human skeletal muscle. Diabetologia 52:891-900 (2009) doi:10.1007/s00125-009-1294-y
